Relations of Homo sapiens CHD1 in Comparative Toxicogenomics Database, through Pathway Commons
Gene-to-gene relations here were derived automatically, often by joining two papers through a shared chemical. They need not mean that one gene acts on the other.

CHD1 has its expression controlled by INS [PMID 28628672].
CHD1 is affected by 17beta-estradiol [PMID 31614463]; 2-methylcholine [PMID 21179406]; 3-isobutyl-1-methyl-7H-xanthine [PMID 28628672]; 4,4'-sulfonyldiphenol [PMID 28628672]; FR900359 [PMID 37730182]; Lactic Acid [PMID 30851411]; Resveratrol [PMID 23557933]; Selenium [PMID 19244175]; Vitamin E [PMID 19244175]; aflatoxin B1 [PMID 27153756]; aristolochic acid A [PMID 33212167]; benzo[a]pyrene diol epoxide I [PMID 19150397, 20382639, 26238291]; bisphenol A [PMID 28505145, 28628672, 31601247]; bisphenol F [PMID 28628672]; caffeine [PMID 35688186]; cobalt dichloride [PMID 19376846]; copper(II) sulfate [PMID 19549813]; coumarin [PMID 35688186]; cyclosporin A [PMID 20106945, 25562108]; dexamethasone [PMID 28628672]; dicrotophos [PMID 28302478]; diethylstilbestrol [PMID 36621641]; doxorubicin [PMID 29803840]; formaldehyde [PMID 20655997, 23649840]; indometacin [PMID 16984733, 28628672].
CHD1 is affected by irinotecan [PMID 15956246]; lead(0) [PMID 28903495]; perfluorooctane-1-sulfonic acid [PMID 27153767]; pinosylvin [PMID 23333577]; ribonucleotide; sodium arsenite [PMID 33939924]; testosterone [PMID 33359661]; valproic acid [PMID 23179753, 27188386, 29154799, 37505509].
CHD1 is in a complex with CAPRIN1.